# beta-D-Mannosylphosphodecaprenol + Triacylated phosphatidyl-myo-inositol tetramannoside <=> Decaprenol phosphate + Triacylated phosphatidyl-myo-inositol pentamannoside
KEGG reaction R11997

Equation:
beta-D-Mannosylphosphodecaprenol + Triacylated phosphatidyl-myo-inositol tetramannoside <=> Decaprenol phosphate + Triacylated phosphatidyl-myo-inositol pentamannoside

Compounds:
  Decaprenol phosphate (C02970, C50H83O4P)
  beta-D-Mannosylphosphodecaprenol (C04150, C56H93O9P)

Pathways:
  Lipoarabinomannan (LAM) biosynthesis (map00571)
  Metabolic pathways (map01100)

Enzymes:
  (EC 2.4.1.-)

Orthologs:
  alpha-1,2-mannosyltransferase (pimE, K13669)
